prednisolone
Type: synthetic organic, approved drug

Targets:
1. Glucocorticoid receptor [NR3C1] (agonist, full agonist, selective; pIC50 7.8; human; PMID 10747884)
2. Glucocorticoid receptor [NR3C1] (agonist, full agonist; pIC50 8.1; human; PMID 29424542)
3. Glucocorticoid receptor [NR3C1] (agonist, full agonist; pKi 8.6; human; PMID 11520196)
4. Mineralocorticoid receptor [NR3C2] (agonist; pIC50 8.0; human; PMID 29424542)
5. Mineralocorticoid receptor [NR3C2] (agonist; pKi 7.4; human; PMID 11520196)